Regulon: SigK regulon
Species: Bacillus subtilis 168
Database: DBTBS 4.1
Description: sigK is formed by a site-specific recombination event which joins the previously separated spoIVCB and spoIIIC genes into a single cistron.
Consensus sequence: (c/a)AC(c/a)(-35) - 16bp - CATA---TA(-10)
Positions: relative to the transcription start

Activated targets (77):
Operon cgeAB
  - cgeA, spore outermost layer component: site TTCGACTCATACCAAATAACAGCCGGAAGAATATGAATAACGTGAGTT at -43:+5, Roels S, et al. (1995): PE NB DB
Operon cgeCDE
  - cgeC, protein involved in maturation of the outermost layer of the spore: site CATAGCCTATACCATAAATCGAAGTCGCACATATTGTGAAACAGAGAT at -43:+5, Roels S, et al. (1995): PE NB DB
  - cgeD, putative glycosyltransferase involved in maturation of the outermost layer of the spore
  - cgeE, protein involved in maturation of the outermost layer of the spore
- cotA, outer spore coat copper-dependent promiscuous laccase: site ATTTTTTGTAACCATCACGTCCTTATTGTCATTAACTATAGTACCAAT at -42:+6, Sandman K, et al. (1988): RG DP S1
- cotB, spore coat protein (outer): site TTGAATTAGTTCAACAAATAAATGTGACACGTATATATGCAGTATGT at -43:+4, Zheng LB & Losick R (1990): PE
- cotC, spore coat protein (outer): site AACTGTCCAAGCCGCAAAATCTACTCGCCGTATAATAAAGCGTAGTA at -41:+6, Zheng L, et al. (1992): PE; Zheng LB & Losick R (1990): PE RG DP
- cotD, spore coat protein (inner): site TTGCATCAGAACATGTACCCCTTATTTTTCATAACTTAGTATTGTAAT at -43:+5, Zheng LB & Losick R (1990): S1 RG
- cotE, morphogenic spore protein: site ATAAAAATGCACACTAGACAAATGCCCAGCATAAGATAACACGAAGAA at -43:+5, Zheng LB & Losick R (1990): PE S1 RG DP; Eichenberger P, et al. (2004): GS
- cotF, spore coat protein: site AACATCATGAACAACATTGAGCGTTGGGCATATGCTGATATGGAA at -43:+2, Cutting S, et al. (1991): PE
- cotG, spore morphogenetic protein: site GAACACTTATACACTTTTTAAAACCGCGCGTACTATGAGGGTAGT at -42:+3, Sacco M, et al. (1995): PE RG
- cotH, spore coat protein kinase: site CAATTTGAAATCCTCCTTTTAAAAATATGTTAAGGATGAAGATCCTTACTACCCTCATAG at -44:+16, Naclerio G, et al. (1996): PE DB
- cotM, spore coat protein (outer): site CTGTTTTTTTATGCGTTCACCCATTTATAATCCACCGCATATGATGTAAAGCAAGGTTGA at -50:+10, Henriques AO, et al. (1997): PE DB RG; Reischl S, et al. (2001): RG HB DB
- yozR: site CTTTAGAGCATCTTATATTATATCACGTGAAAGATCTGGTGGGCATATACTATTTTGTCCGTGAAGAAAGGATGTGAAGACAATG, Ferguson CC, et al. (2007): DB RG HM
Operon ydgBA-cotP
  - ydgB, conserved hypothetical protein; putative germination protein: site CAAGGAACAATTGGGTGCAGCGGCGCATAATGTACTGTACAGAAAGATGGAA, Reischl S, et al. (2001): RG HB DB
  - ydgA, conserved hypothetical protein; putative germination protein
  - cotP, spore coat protein
Operon cotSA-cotS-ytxO
  - cotSA, spore coat protein: site CCCATTCCGCACAAGTTGGTTGTTCAGCCGTATCATGATTCTAAC at -42:+3, Abe A, et al. (1995): NB PE; Takamatsu H, et al. (1998): DB NB RG; Kuwana R, et al. (2002): SDS-PAGE, RG
  - cotS, spore coat protein
  - ytxO
- cotT, spore coat protein (inner coat): site ATGAATGTACATACACCCAACTTAAGCATCAGGAATATGGTAAAAGGAATAAAAAA at -46:+10, Bourne N, et al. (1991): PE; Aronson AI, et al. (1989): S1 NB; Eichenberger P, et al. (2004): HM AR
Operon cotVWX
  - cotV, spore coat protein (insoluble fraction): site TTTTATTATTCCGCTCTGCACCCCATTTGCATTATATAGAGTATGGAT at -42:+6, Zhang J, et al. (1994): NB PE DB RO
  - cotX, spore coat protein (insoluble fraction): site TATGACTCAGTCAAAATAAGAGGCTCGCTCATTTAATAACAGTAAAAG at -43:+5, Zhang J, et al. (1994): NB PE DB RO
Operon cotYZ
  - cotY, outer spore coat protein (crust layer, insoluble fraction): site GTTCACCCACACCAAGTGGGGCACGGGTACATATGTTGTTAAGGACTA at -44:+4, Zhang J, et al. (1994): NB PE DB RO
  - cotZ, spore coat protein (insoluble fraction, crust layer)
- cwlC, N-acetylmuramoyl-L-alanine amidase (sporulation-specific): site AATCGTACAAGCAGAAGCCGTGTTTTTTCATATCCTGTAATGAGGTG at -41:+6, Kuroda A, et al. (1993): RG DB NB PE
- cwlH, N-acetylmuramoyl-L-alanine amidase: site AAAGGCTGTCCATCTCTCTGTTTTCTGCATTCTTATTAATAGGGAGGGATAGAA at -40:+14, Nugroho FA, et al. (1999): RG PE HM
Operon rnc-smc-ftsY
  - ftsY, signal recognition particle (docking protein): site ACTCCAATACTTACGGGAGGAATACAGCTTGTCCTTTGAGGGGGCAAAAGAGAAA at -50:+5, Kakeshita H, et al. (2000): PE
- gerE, transcriptional regulator required for the expression of late spore coat genes: site TGTAAACGTCACCTCCTGCGCCCTTCTTACATATGATATCTCGACTAT at -42:+6, Cutting S, et al. (1989): PE RG
Operon gerPABCDEF
  - gerPA, spore germination protein: site TTTCTCTCACACATATGTGCGTTTGTCATAAGCTATCGT, Behravan J, et al. (2000): OV RG; Eichenberger P, et al. (2004): HM
Operon spoIVCB-spoIIIC
  - spoIVCB: site CGGTACAGACACAGACAGCCTCCCGGTCACATACATTTACATATAGGC at -39:+9, Kunkel B, et al. (1988): PE RG; Kroos L, et al. (1989): RO, SDS-PAGE
Operon spoVFAB-asd-dapG-dapA
  - spoVFA, spore dipicolinate synthase subunit A: site TTTTATATTCACCGGTATTTCCTTTTGATCATAAGATGAAGGGGAGCTTAA at -40:+11, Chen NY, et al. (1993): PE; Daniel RA & Errington J (1993): RG PE DB
- spoVK, mother cell sporulation ATPase: site GGCGTTTGTCACAATCGGCATCCGCTTGAATATCATATAGAGAGAAC at -42:+5, Foulger D & Errington J (1991): PE RG DP DB
Operon sps
  - spsA, spore coat dTDP-glycosyltransferase: site CCTAGCGCAACTTGAGCATAAGCAACATAAGATAACGATAGTTT at -39:+5, Eichenberger P, et al. (2004): Race-PCR
Operon sspG-yurS
  - sspG, small acid-soluble spore protein: site CGTCCAATCTCTTTACTCTCCTATCGAATATCCTGTCACTATC at -40:+3, Bagyan I, et al. (1998): PE RG DB
  - yurS, hypothetical protein
- tgl, protein-glutamine gamma-glutamyltransferase (transglutaminase): site TAACTTTCATTGCCCAAGCTCTTTGCATATCTTATAAAAAACAAGGGGGGCTAAACATG at -35:+24, Kobayashi K, et al. (1998): HM; Eichenberger P, et al. (2004): Race-PCR
- yabG: site TGTTTTGCGCACCACATGGACTGCCGCTACATAGGCTAGAGAAGGA at -42:+4, Takamatsu H, et al. (2000): PE
Operon ycsFGI-kipIAR-ycsK
  - ycsK: Kuwana R, et al. (2002): SDS-PAGE, RG
- yfhP, putative membrane hydrolase: site GTTGTACACTAAGGGCACAGTACGATAATATGTTACAT, Fujita M (1999): in-vitro transcription; Yamamoto H, et al. (1999): NB RG; site AGGGCACAGTACGATAATATGTTACATTAAATAGTAATA, Fujita M (1999): in-vitro transcription; Yamamoto H, et al. (1999): NB RG
Operon yfnHGFED
  - yfnE, putative glycosyltransferase (complex carbohydrate synthase): site GTGAAAGCAAGCGTTATTATTCCTGCATATAATTCGAAGGAGC at -37:+6, Eichenberger P, et al. (2004): Race-PCR
  - yfnH: site TTGGTCACCAAGGCTGGCTTTCTCTCATATCATTACAGTAGATTT at -39:+6, Eichenberger P, et al. (2004): Race-PCR
Operon yhcOP
  - yhcO, putative exported protein (sporulation germination island): site AATGACACACTGCGAACTCAGGCTGCATAGAGTAAAAATAAAAAGGTACA at -39:+11, Eichenberger P, et al. (2004): Race-PCR
  - yhcP
- yhjR, putative electron carrier protein (putative sporulation gene): site CTCCGCACATCTCTCCCTGCCCAACATATACTTTTACAGAAGCCCAATTCCTAAG at -37:+18, Eichenberger P, et al. (2004): Race-PCR
Operon yitBA-yisZ
  - yitB, putative phospho-adenylylsulfate reductase: site ACCTGAACCTTTATGCAAAAAATGAATAGTCTGCCTATAACTCGA at -38:+7, Eichenberger P, et al. (2004): Race-PCR
  - yitA, putative sulfate adenylyltransferase
  - yisZ, putative adenylylsulfate kinase
Operon yitCD
  - yitC: site TGCGGAACCATTAAGAGCCCGGCTGAATATGCTTTTTAGCAAAATGGTTTTAT at -40:+13, Eichenberger P, et al. (2004): Race-PCR
  - yitD
Operon yjcB-yjcZ-spoVIF
  - yjcB, sporulation-specific protein: site TTTTTGTTTTTTTAACGAGGCGGTCTCGCTCAGCATATATCATAAGCGGGGGGATAA at -45:+12, Kuwana R, et al. (2003): NB DB PE
  - yjcZ, putative type I toxin: site TGCGAATATCCAAGCCGATCCCAGCAGCTCACATAGTGTATAGAGAGTAAAGGA at -43:+11, Kuwana R, et al. (2003): NB DB PE
  - yjcC: site ATGTTGGAAAAGCACATTGTATTATGTGCATTCATACAATACCGTATTACTCCGCC at -45:+11, Kuwana R, et al. (2003): NB DB PE
- ykuD: site AATGTAGCAGGATGGGCTCCTCATCAATACTTATAAGTAAAAAAGGAGGATGAGGAAACTG at -38:+23, Eichenberger P, et al. (2004): Race-PCR; Kodama T, et al. (2000): NB DB
Operon ykvPQ
  - ykvP, spore protein (HGT island): Kodama T, et al. (2000): NB DB
  - ykvQ, pseudo
Operon ylbDE
  - ylbD, sporulation-related protein (coat): site AGGCGAACACAATGCCCGACAAAACGATACATTGTAGTAGGTAACGATTTT at -38:+13, Eichenberger P, et al. (2004): Race-PCR
  - ylbE, hypothetical protein
- ymaG, inner spore coat protein; cell wall associated protein: Kuwana R, et al. (2002): SDS-PAGE, RG
- yndL: site AAAATGAGAAGAACAGCGCCCGGGCTAATGGTATATAATATTGTGAATTTAA at -43:+9, Silvaggi JM, et al. (2006): PE NB DB; Eichenberger P, et al. (2004): AR
- yngK, putative exported glycoside hydrolase: site TTAATCACCCTTTTATAGCCCGGGAATACCGTAATAGCGAATA at -38:+5, Eichenberger P, et al. (2004): Race-PCR
- yoaN: site TAGGCACAGCAATCTAAGATTCTGCATAGGCTGAAATAAAATCTTGTTCATT at -37:+15, Costa T, et al. (2004): NB RG HM; Eichenberger P, et al. (2004): Race-PCR
- yobW, mother cell-specific membrane sporulation protein: site ATTTCAGCTACTATTTCCGACCGGATAAGCATACACTTCTCAACGGAGGGGA at -43:+9, Henriques AO, et al. (1997): PE HM DB RG
Operon yodHI
  - yodH, putative S-adenosylmethionine-dependent methyltransferase: site TCATAAACCTATGTCTTTATACGACATATGATAAGGAAAAAGGAGGATTCGATATTG at -36:+21, Eichenberger P, et al. (2004): Race-PCR
  - yodI, putative spore coat protein
- ypqA, putative chaperone: site TTTATAACAACATCTGGCATAGACGCATAATCTGGTTAAAAAAGGCGGT at -37:+12, Eichenberger P, et al. (2004): Race-PCR
- yqfQ, hypothetical protein: Kuwana R, et al. (2002): SDS-PAGE, RG
- yrkC, putative enzyme; cupin family: site TTTAGCACACTCCCTTAATAAATGCATAGGATACTATCACAAAAATTTATA at -38:+13, Kuwana R, et al. (2002): SDS-PAGE, RG; Eichenberger P, et al. (2004): Race-PCR
- ysnD: site ATAGGCACTTCTCTTGTTCCCTCGGCATACATTAATGATATCTTGC at -37:+9, Eichenberger P, et al. (2004): Race-PCR
- ytaA: Kuwana R, et al. (2002): SDS-PAGE, RG
- ytcC, putative glucosyltransferase: Kuwana R, et al. (2002): SDS-PAGE, RG
Operon ytlABCD
  - ytlA, putative ABC anion transporter component: site GCATTCACACATTTTTATACCCATCATACGATATGTAAAGCAAA at -36:+8, Eichenberger P, et al. (2004): Race-PCR
  - ytlB
  - ytlC, putative ABC anion transporter component, ATP-binding
  - ytlD, putative permease of ABC anion transporter
- ywrJ, hypothetical protein: Kuwana R, et al. (2002): SDS-PAGE, RG
- yxeE: site ATGCCGTGCCACTGTGCCAATGACTACATAAGTTATAAGGAATTCACCC at -37:+11, Eichenberger P, et al. (2004): Race-PCR; Takamatsu H, et al. (2000): SDS-PAGE; Kuwana R, et al. (2008): DB NB PE
